# High-throughput cluster 214
Organism: Saccharomyces cerevisiae S288C
Source: YHTP2008, clusters from affinity purification and mass spectrometry

Subunits:
KOG1
TOR1

Related known complex: TORC1 complex